MKX
Type: protein
Organism: Homo sapiens
Identifier: Q8IYA7
Protein name: Homeobox protein Mohawk

Targets:
1. MKX increases the expression of RUNX2 by transcriptional regulation. PMID 33115953
2. MKX increases the expression of SCX by transcriptional regulation. PMID 33115953
3. MKX increases the expression of SOX5 by transcriptional regulation. PMID 33115953